MCCC2: pathway-derived functional interactions
Reactome functional interaction network. Organism: Homo sapiens.

- MCCC2 is acted on by [catalysis] HLCS.
- MCCC2 is functionally linked, without direction, to [same complex] MCCC1.